farnesol + 2 Fe(III)-[cytochrome c] = farnesal + 2 Fe(II)-[cytochrome c] + 2 H(+)
Rhea reaction RHEA:79359

Left side:
- farnesol: CHEBI:28600; formula C15H26O, charge 0; SMILES CC(C)=CCCC(C)=CCCC(C)=CCO
- 2 x Fe(III)-[cytochrome c]: GENERIC:14399; reactive part Fe(3+) (CHEBI:29034)
Right side:
- farnesal: CHEBI:24012; formula C15H24O, charge 0; SMILES CC(C)=CCCC(C)=CCCC(C)=CC=O
- 2 x Fe(II)-[cytochrome c]: GENERIC:10350; reactive part Fe(2+) (CHEBI:29033)
- 2 x H(+) [hydron]: CHEBI:15378; formula H, charge 1; SMILES [H+]
Reaction SMILES (left to right): [H]C(CO)=C(C)CCC([H])=C(C)CCC=C(C)C.[Fe+3].[Fe+3]>>[H]C(=O)C=C(C)CCC=C(C)CCC=C(C)C.[Fe+2].[Fe+2].[H+].[H+]
Status: approved, chemically balanced.
Gene Ontology function: GO:0052934 alcohol dehydrogenase (cytochrome c) activity
Specific form of: a primary alcohol + 2 Fe(III)-[cytochrome c] = an aldehyde + 2 Fe(II)-[cytochrome c] + 2 H(+) (RHEA:51020)

Enzymes curated in Swiss-Prot (2 proteins, 1 organisms):
- Pseudomonas putida (strain ATCC 47054 / DSM 6125 / CFBP 8728 / NCIMB 11950 / KT2440): pedH, Quinoprotein alcohol dehydrogenase PedH (Q88JH0; physiological direction left-to-right; curator inference; PMID:28655819); pedE, Quinoprotein alcohol dehydrogenase PedE (Q88JH5; physiological direction left-to-right; curator inference; PMID:28655819)

Literature: PMID:28655819
